EC 5.4.2.3: phosphoacetylglucosamine mutase (BRENDA)
Reaction: N-acetyl-alpha-D-glucosamine 1-phosphate = N-acetyl-D-glucosamine 6-phosphate
Class: Isomerases > Intramolecular transferases > Phosphotransferases (phosphomutases)
Synonyms: Acetylglucosamine phosphomutase, Phosphomutase, acetylglucosamine, Acetylaminodeoxyglucose phosphomutase, Phospho-N-acetylglucosamine mutase, PGlcNAc mutase, 2-Acetamido-2-deoxy-D-glucose-1,6-bisphosphate:2-acetamido-2-deoxy-D-glucose 1-phosphate phosphotransferase, EC 2.7.5.2., DNA-damage-repair/toleration protein DRT101, N-acetylglucosamine-phosphate mutase, PAGM, HsAGM1, CaAGM1, AGM1, PGM3, AGM, AGM1/PGM3, phosphoacetylglucosamine mutase 1
BRENDA pathways: UDP-GlcNAc biosynthesis; degradation of hexoses; glycogen biosynthesis; glycogen metabolism
KEGG pathways: Amino sugar and nucleotide sugar metabolism; Biosynthesis of secondary metabolites; Galactose metabolism; Glycolysis / Gluconeogenesis; Microbial metabolism in diverse environments; Starch and sucrose metabolism; Streptomycin biosynthesis
MetaCyc pathways: CDP-6-deoxy-D-gulose biosynthesis; CMP-legionaminate biosynthesis I; D-galactose degradation I (Leloir pathway); GDP-alpha-D-glucose biosynthesis; UDP-N-acetyl-D-galactosamine biosynthesis II; UDP-N-acetyl-D-glucosamine biosynthesis I; UDP-N-acetyl-D-glucosamine biosynthesis II; UDP-alpha-D-glucose biosynthesis; chitin biosynthesis; chitin derivatives degradation; dTDP-beta-L-rhamnose biosynthesis; glucose and glucose-1-phosphate degradation; glucosylglycerol biosynthesis; glycogen biosynthesis I (from ADP-D-Glucose); glycogen biosynthesis III (from alpha-maltose 1-phosphate); glycogen degradation I; glycogen degradation II; peptidoglycan recycling I; starch biosynthesis; starch degradation III; starch degradation V; streptomycin biosynthesis; sucrose biosynthesis II; sucrose degradation II (sucrose synthase); sucrose degradation IV (sucrose phosphorylase); trehalose degradation V

Macechko, P.T.; Steimle, P.A.; Lindmark, D.G.; Erlandsen, S.L.; Jarroll, E.L. Galactosamine-synthesizing enzymes are induced when Giardia encysts (1992), Mol. Biochem. Parasitol., 56, 301-310.
Organisms: Giardia intestinalis, Giardia intestinalis MR4
Natural substrates and products: N-Acetylglucosamine 6-phosphate -> ? (enzyme is involved in galactosamine synthesis from glucose during encystment, induced during encystment) [Giardia intestinalis, Giardia intestinalis MR4]
Substrates and products: N-acetyl-alpha-D-glucosamine 1-phosphate -> N-acetyl-D-glucosamine 6-phosphate [Giardia intestinalis, Giardia intestinalis MR4]
Metals and ions: Mg2+ (required, Km: 1.2 mM) [Giardia intestinalis]
Activators (+): glucose 1,6-diphosphate (required, Km: 0.03 mM) [Giardia intestinalis]
KM: 0.7 mM for N-acetyl-alpha-D-glucosamine 1-phosphate [Giardia intestinalis]
Source tissue: cyst (induced during encystment) [Giardia intestinalis]; trophozoite [Giardia intestinalis]
pH optimum: 8 [Giardia intestinalis]

Cheng, P.W.; Carlson, D.M. Mechanism of phosphoacetylglucosamine mutase (1979), J. Biol. Chem., 254, 8353-8357.
Organisms: Sus scrofa
Reaction and mechanism: N-acetyl-alpha-D-glucosamine 1-phosphate = N-acetyl-D-glucosamine 6-phosphate (ping-pong mechanism)
Substrates and products: Glucose 1-phosphate -> Glucose 6-phosphate (in presence of glucose 1,6-diphosphate); N-Acetyl-D-glucosamine 1-phosphate -> N-Acetyl-D-glucosamine 6-phosphate (in presence of N-acetylglucosamine 1,6-diphosphate)
Metals and ions: phosphate (covalently linked to the enzyme. The phosphate-protein linkage is stable in mild acid, at 50 C for up to 2 h. However phosphate is completely released under mild alkaline conditions at 50 C within 1 h)
Activators (+): glucose 1,6-diphosphate (required for reaction with glucose 1-phosphate, Km: 0.025 mM); N-Acetylglucosamine 1,6-diphosphate (required for reaction with N-acetylglucosamine 1-phosphate)
KM: 0.0237 mM for N-acetylglucosamine 1-phosphate; 0.658 mM for glucose 1-phosphate
Source tissue: submandibular gland
Subunits: monomer (1 * 64000, SDS-PAGE)
Molecular weight: 59000 Da (gel filtration); 64000 Da (1 * 64000, SDS-PAGE)
Thermal stability: enzyme is present in two forms of different heat stability

Heptinstall, J.; Ward, P.J.; Hancock, I.C. The enzymic synthesis of beta-[32P]UDP-N-acetylglucosamine (1978), Anal. Biochem., 91, 158-165.
Organisms: Neurospora crassa
Substrates and products: N-Acetyl-D-glucosamine 1-phosphate -> N-Acetyl-D-glucosamine 6-phosphate
Application: synthesis (enzymic synthesis of beta-UDP-N-acetylglucosamine using UTP:N-acetylglucosamine 1-phosphate phosphotransferase and N-acetyl-D-glucosamine 1,6-phosphomutase)

Selitrennikoff, C.P.; Sonneborn, D.R. The last two pathway-specific enzyme activities of hexosamine biosynthesis are present in Blastocladiella emersonii zoospores prior to germination (1976), Biochim. Biophys. Acta, 451, 408-416.
Organisms: Blastocladiella emersonii
Natural substrates and products: one of the two last pathway-specific enzymes of hexosamine biosynthesis. The hexosamine pathway is regulated at the post-translational level during zoospore germination
Substrates and products: N-Acetylglucosamine 6-phosphate -> N-Acetylglucosamine 1-phosphate
Activators (+): glucose 1,6-diphosphate (required, maximal activity at 0.005-0.05 mM)
KM: 3.6 mM for N-acetylglucosamine 6-phosphate
Source tissue: zoospore
pH optimum: 7.5
pH range: 7-8.5 (about 60% of maximal activity at pH 7.0 and at pH 8.5)

Mendicino, J.; Rao, A.K. Regulation of the synthesis of nucleoside diphosphate sugars in reticulo-endothelial tissues (1975), Eur. J. Biochem., 51, 547-556.
Organisms: Bos taurus, Meleagris gallopavo
Natural substrates and products: N-Acetylglucosamine 6-phosphate -> ? (the reaction is involved in the synthesis of active glycosyl intermediates in reticulo-endothelial tissues) [Bos taurus]
Substrates and products: N-Acetylglucosamine 6-phosphate -> N-Acetylglucosamine 1-phosphate [Bos taurus]
Source tissue: liver (highest activity of reticulo-endothelial tissues tested) [Bos taurus]; lung [Bos taurus]; lymph [Bos taurus]; lymph node [Bos taurus]; mesentery [Bos taurus]; salivary gland [Bos taurus]; small intestine [Bos taurus]; spleen [Bos taurus]; submandibular lymph node [Bos taurus]; thymus [Bos taurus]; thyroid gland [Bos taurus]

Fernandez-Sorensen, A.; Carlson, D.M. Purification and properties of phosphoglucosamine mutase (1971), J. Biol. Chem., 246, 3485-3493.
Organisms: Sus scrofa
Substrates and products: Glucose 1-phosphate -> Glucose 6-phosphate; N-Acetyl-D-glucosamine 1-phosphate -> N-Acetyl-D-glucosamine 6-phosphate
Metals and ions: Mg2+ (divalent metal ion required. Optimal Mg2+ concentration in the presence of dithiothreitol is 10 mM, maximal activity with other metal chelators is obtained with 1 mM Mg2+); Mn2+ (divalent metal ion required. Mn2+ is less efficient than Mg2+)
Activators (+): 8-hydroxyquinoline (metal chelator required); Cys (metal chelator required); diethyldithiocarbamate (metal chelator required); fructose 1,6-diphosphate (or glucose 1,6-diphosphate activates, Km: 0.018 mM); glucose 1,6-diphosphate (or fructose 1,6-diphosphate activates, Km: 0.002 mM); sulfhydryl compound (increases activity)
Inhibitors (-): Be2+ (0.02 mM in presence of 1 mM Mg2+, complete inhibition); Cd2+ (0.5 mM in presence of 1 mM Mg2+, complete inhibition); Cu2+ (0.5 mM in presence of 1 mM Mg2+, complete inhibition); Mn2+ (1 mM in presence of 1 mM Mg2+, complete inhibition); Zn2+ (0.5 mM in presence of 1 mM Mg2+, complete inhibition)
KM: 0.29 mM for N-acetylglucosamine 1-phosphate; 0.39 mM for glucose 1-phosphate
Source tissue: submandibular gland
pH optimum: 6.5-7 (Tris-HCl buffer); 7-7.5 (Tris-maleate buffer)
pH range: 6.5-9 (pH 6.5: about 45% of maximal activity, pH 9.0: about 40% of maximal activity, Tris-maleate buffer)
Stability: purified enzyme loses more than 90% activity upon one freezing and thawing
Storage: 0°C, 30% sucrose or 30% glycerol, 50% loss of activity after 3 weeks. Addition of albumin or varying the pH does not appreciably enhance the stability of the enzyme

Reissig, J.L.; Leloir, L.F. Phosphoacetylglucosamine mutase from Neurospora (1966), Methods Enzymol., 8, 175-178.
Organisms: Neurospora crassa
Substrates and products: N-Acetyl-D-glucosamine 1-phosphate -> N-Acetyl-D-glucosamine 6-phosphate (specific for the alpha-1-phosphate anomer)
Activators (+): diethyldithiocarbamate (or histidine required for maximal activity)
pH optimum: 7.7
Storage: -16°C, stable for several months

Carlson, D.M. Phosphoacetylglucosamine mutase from pig submaxillary gland (1966), Methods Enzymol., 8, 179-182.
Organisms: Sus scrofa
Substrates and products: Glucose 1-phosphate -> Glucose 6-phosphate; N-Acetyl-D-glucosamine 1-phosphate -> N-Acetyl-D-glucosamine 6-phosphate
Metals and ions: Mg2+ (1 mM, required)
Activators (+): glucose 1,6-diphosphate (required, maximal activity at 0.05 mM)
Specific activity: 0.056 µmol/min/mg
Source tissue: submandibular gland
pH optimum: 7.3 (Tris-acetate buffer); 8.2 (Tris-HCl buffer)
Storage: 0-4°C, pH 6.5, stable for 7 days; frozen enzyme, pH 6.5, stable for at least 1 month

Leloir, L.F.; Cardini, C.E. Enzymes acting on glucosamine phosphates (1956), Biochim. Biophys. Acta, 20, 33-42.
Organisms: Sus scrofa
Substrates and products: N-Acetyl-D-glucosamine 1-phosphate -> N-Acetyl-D-glucosamine 6-phosphate
Source tissue: kidney
pH optimum: 7.9 (formation of N-acetylglucosamine 1-phosphate)

Veiga, L.A. UDP-N-Acetyl-D-glucosamine biosynthesis in coffee leaves (1989), Arq. Biol. Tecnol. (Curitiba), 32, 377-390.
Organisms: Coffea sp.
Protein: coffee plant
Natural substrates and products: N-Acetylglucosamine 6-phosphate -> ? (enzyme in the pathway of UDP-N-acetyl-D-glucosamine formation)
Substrates and products: N-Acetylglucosamine 6-phosphate -> N-Acetylglucosamine 1-phosphate
Source tissue: leaf

Mio, T.; Yamada-Okabe, T.; Arisawa, M.; Yamada-Okabe, H. Functional cloning and mutational analysis of the human cDNA for phosphoacetylglucosamine mutase: identification of the amino acid residues essential for the catalysis (2000), Biochim. Biophys. Acta, 1492, 369-376.
Organisms: Candida albicans, Homo sapiens
Protein: AGM1 (Q9P4V2) [Candida albicans]; PGM3 (O95394) [Homo sapiens]
Natural substrates and products: N-acetyl-alpha-D-glucosamine 1-phosphate -> N-acetyl-D-glucosamine 6-phosphate [Homo sapiens, Candida albicans]
Substrates and products: N-acetyl-alpha-D-glucosamine -> ? [Homo sapiens]
KM: 0.046 mM for N-acetyl-alpha-D-glucosamine [Homo sapiens]
kcat: 1.79 s-1 for N-acetyl-alpha-D-glucosamine [Homo sapiens]; 2.94 s-1 for N-acetyl-alpha-D-glucosamine [Homo sapiens]
Variants: D276A (no activity) [Homo sapiens]; D276E (extremely low activity) [Homo sapiens]; D278A (no activity) [Homo sapiens]; D278E (no activity) [Homo sapiens]; D280A (extremely low activity) [Homo sapiens]; D70A (65% of wild type activity) [Homo sapiens]; G277A (79% of wild type activity) [Homo sapiens]; G499A (0.5% of wild type activity) [Homo sapiens]; G58A (20% of wild type activity) [Homo sapiens]; G72A (3% of wild type activity) [Homo sapiens]; H65A (no activity) [Homo sapiens]; H65R (very low activity) [Homo sapiens]; K74A (no activity) [Homo sapiens]; N66A (1.3% of wild type activity) [Homo sapiens]; P67A (100% of wild type activity) [Homo sapiens]; R281A (no activity) [Homo sapiens]; R281K (no activity) [Homo sapiens]; R496A (extremely low activity) [Homo sapiens]; R498A (8% of wild type activity) [Homo sapiens]; S64A (no activity) [Homo sapiens]; S64T (no activity) [Homo sapiens]; T500A (extremely low activity) [Homo sapiens]; T62A (106% of wild type activity) [Homo sapiens]
Cloning: expression in Escherichia coli [Homo sapiens, Candida albicans]
Purification: recombinant CaAgm1-GST fusion protein [Candida albicans]; recombinant HsAgm1-GST fusion protein [Homo sapiens]
Names used: CaAGM1 [Candida albicans]; HsAGM1 [Homo sapiens]

Kato, N.; Mueller, C.R.; Wessely, V.; Lan, Q.; Christensen, B.M. Aedes aegypti phosphohexomutases and uridine diphosphate-hexose pyrophosphorylases: comparison of primary sequences, substrate specificities and temporal transcription (2005), Insect Mol. Biol., 14, 615-624.
Organisms: Aedes aegypti
Protein: Q58I85
Substrates and products: D-glucose-1-phosphate -> D-glucose-6-phosphate; N-acetylglucosamine-1-phosphate -> N-acetylglucosamine-6-phosphate
KM: 0.046 mM for N-acetylglucosamine-1-phosphate (pH 7.4, 26°C); 0.54 mM for D-glucose-1-phosphate (pH 7.4, 26°C)
Molecular weight: 60600 Da (SDS-PAGE)
Cloning: expression in Escherichia coli
Purification: glutathione affinity column
Names used: PAGM

Nishitani, Y.; Maruyama, D.; Nonaka, T.; Kita, A.; Fukami, T.A.; Mio, T.; Yamada-Okabe, H.; Yamada-Okabe, T.; Miki, K. Purification, crystallization and preliminary X-ray diffraction studies of N-acetylglucosamine-phosphate mutase from Candida albicans (2006), Acta Crystallogr. Sect. F, 62, 419-421.
Organisms: Candida albicans
Subunits: monomer (1 * 60000, SDS-PAGE)
Molecular weight: 60000 Da (gel filtration)
Crystal structure: space group P21, crystal diffract to beyond 1.8 A
Cloning: expression as glutathione S-transferase fusion protein
Names used: AGM1

Nishitani, Y.; Maruyama, D.; Nonaka, T.; Kita, A.; Fukami, T.A.; Mio, T.; Yamada-Okabe, H.; Yamada-Okabe, T.; Miki, K. Crystal structures of N-acetylglucosamine-phosphate mutase, a member of the alpha-D-phosphohexomutase superfamily, and its substrate and product complexes (2006), J. Biol. Chem., 281, 19740-19747.
Organisms: Candida albicans
Protein: AGM1 (Q9P4V2)
Reaction and mechanism: N-acetyl-alpha-D-glucosamine 1-phosphate = N-acetyl-D-glucosamine 6-phosphate (the N-acetyl group of the substrate is recognized by V370 and N389 in domain 3, from which the substrate specificity arises. Substrate rotates about 180° on the axis linking C4 and the midpoint of the C5-O5 bond in the reaction)
Crystal structure: both in apo form and in the complex forms with substrate and product. Protein consists of four domains. of which three domains have essentially the same fold. The catalytic cleft is formed by four loops from each domains. The N-acetyl group of the substrate is recognized by V370 and N389 in domain 3, from which the substrate specificity arises. Substrate rotates about 180° on the axis linking C4 and the midpoint of the C5-O5 bond in the reaction

Bandini, G.; Marino, K.; Guether, M.L.; Wernimont, A.K.; Kuettel, S.; Qiu, W.; Afzal, S.; Kelner, A.; Hui, R.; Ferguson, M.A. Phosphoglucomutase is absent in Trypanosoma brucei and redundantly substituted by phosphomannomutase and phospho-N-acetylglucosamine mutase (2012), Mol. Microbiol., 85, 513-534.
Organisms: Trypanosoma brucei, Trypanosoma brucei 427
Protein: F4NCC3 (gene PAGM) [Trypanosoma brucei, Trypanosoma brucei 427]
Natural substrates and products: the enzyme exhibits the function of phosphoglucomutase, EC 5.4.2.2, whose gene is lost in Trypanosoma brucei, together with phosphomannomutase, EC 5.4.2.8, producing D-glucose 1-phosphate from D-glucose 6-phosphate, kinetics, overview [Trypanosoma brucei, Trypanosoma brucei 427]; N-acetyl-alpha-D-glucosamine 1-phosphate <=> N-acetyl-D-glucosamine 6-phosphate [Trypanosoma brucei, Trypanosoma brucei 427]
Substrates and products: N-acetyl-D-glucosamine 6-phosphate <=> N-acetyl-alpha-D-glucosamine 1-phosphate [Trypanosoma brucei, Trypanosoma brucei 427]
Metals and ions: Mg2+ (required) [Trypanosoma brucei]
Inhibitors (-): D-glucose 1-phosphate (competitive inhibition) [Trypanosoma brucei]; D-glucose 6-phosphate (competitive inhibition) [Trypanosoma brucei]
IC50: 0.0063 mM for D-glucose 1-phosphate (versus N-acetyl-D-glucosamine 6-phosphate, pH 7.3, 37°C) [Trypanosoma brucei]; 0.0083 mM for D-glucose 6-phosphate (versus N-acetyl-D-glucosamine 6-phosphate, pH 7.3, 37°C) [Trypanosoma brucei]
KM: 0.014 mM for N-acetyl-D-glucosamine 6-phosphate (pH 7.3, 37°C) [Trypanosoma brucei]
kcat/KM: 16 mM-1 s-1 for N-acetyl-D-glucosamine 6-phosphate (pH 7.3, 37°C) [Trypanosoma brucei]
Function: evolution (the enzyme belongs to the alpha-D-phosphohexomutase superfamily of enzymes) [Trypanosoma brucei]; physiological function (the enzyme is essential for parasite growth. It takes over the function of phosphoglucomutase, EC 5.4.2.2, whose gene is lost in Trypanosoma brucei, together with phosphomannomutase, EC 5.4.2.8, producing D-glucose 1-phosphate from D-glucose 6-phosphate, kinetics, overview) [Trypanosoma brucei]
Localisation: cytosol [Trypanosoma brucei]; glycosome [Trypanosoma brucei]
Source tissue: quantitative proteomic analysis show that the TbPAGM protein is present in both life cycle stages, procyclic and bloodstream forms [Trypanosoma brucei]
Variants: RNAi knockdown of gene TbPAGM, construction of a cell line expressing tetracycline inducible double-stranded RNA targeting TbPMM, induction of dsRNA targeting TbPMM results in a 68% knockdown of TbPMM mRNA after 48 h and a reduction of growth rate that leads to cell death after 72 h, phenotypes, overview [Trypanosoma brucei]
pH optimum: 7.2-9.1 (broad optimum) [Trypanosoma brucei]
Temperature optimum: 37 °C (assay at) [Trypanosoma brucei]
Cloning: gene PAGM, DNA and amino acid sequence determination and analysis, expression of His6-tagged enzyme in Escherichia coli strain BL21(DE3) [Trypanosoma brucei]
Purification: recombinant His6-tagged enzyme from Escherichia coli strain BL21(DE3) by nickel affinity chromatography and gel filtration [Trypanosoma brucei]
Names used: PAGM [Trypanosoma brucei]

Mariappa, D.; Sauert, K.; Marino, K.; Turnock, D.; Webster, R.; van Aalten, D.M.; Ferguson, M.A.; Mueller, H.A. Protein O-GlcNAcylation is required for fibroblast growth factor signaling in Drosophila (2011), Sci. Signal., 4, ra89.
Organisms: Drosophila melanogaster
Protein: nst (Q9VTZ4) (gene nst)
Natural substrates and products: N-acetyl-D-glucosamine 6-phosphate <=> N-acetyl-alpha-D-glucosamine 1-phosphate
Function: malfunction (loss-of-function mutations in the nst gene, which encodes PGM3, block fibroblast growth factor signaling during embryonic mesoderm and tracheal development. In nst mutants with an 80% reduction in the amount of UDP-GlcNAc, O-GlcNAcylation is compromised. Embryos maternally and zygotically mutant for nst exhibit defects in mesoderm layer formation during gastrulation that are similar to those observed in embryos with mutations in the gene encoding the fibroblast growth factor receptor Heartless (Htl). Zygotic nst mutants (nstZ) exhibit normal dorsal mesoderm differentiation, embryos homozygous for the hypomorphic htlYY262 allele show a reduction in dorsal mesoderm. Phenotypes, overview. Dof is the critical component in MAPK activation affected in nst mutants); metabolism (Nst acts downstream of fibroblast growth factor receptor signaling); physiological function (the enzyme is required for normal cellular levels of UDP-GlcNAc and essential in UDP-GlcNAc biosynthesis, and for fibroblast growth factor signaling in early embryos. Role for Nst in fibroblast growth factor receptor Heartless (Htl) signaling)
Localisation: cytosol
Source tissue: embryo; fibroblast; mesoderm; trachea
Cloning: gene nst, DNA and amino acid sequence determination, gene nst is allelic to CG10627, expression analysis
Names used: PGM3

Paiotta, A.; D'Orazio, G.; Palorini, R.; Ricciardiello, F.; Zoia, L.; Votta, G.; De Gioia, L.; Chiaradonna, F.; La Ferla, B. Design, synthesis, and preliminary biological evaluation of GlcNAc-6P analogues for the modulation of phosphoacetylglucosamine mutase 1 (AGM1/PGM3) (2018), Eur. J. Org. Chem., 2018, 1946-1952 .
Organisms: Candida albicans
Protein: AGM1 (Q9P4V2)
Natural substrates and products: N-acetyl-alpha-D-glucosamine 1-phosphate <=> N-acetyl-alpha-D-glucosamine 6-phosphate
Inhibitors (-): (3aR,5R,6S,7R,7aR)-5-(hydroxymethyl)-2-methyl-5,6,7,7a-tetrahydro-3aH-pyrano[3,2-d][1,3]oxazole-6,7-diol; 2,5:4,8-dianhydro-1,3-dideoxy-9-O-phosphono-D-erythro-L-gulo-nonitol; 2-acetamido-1,5-anhydro-2,6,7-trideoxy-7-phosphono-D-gluco-heptitol; 2-acetamido-1,5-anhydro-2,6-dideoxy-6-(sulfoamino)-D-glucitol; 2-acetamido-1,5-anhydro-2,6-dideoxy-6-phosphono-D-glucitol; 2-acetamido-1,5-anhydro-2,6-dideoxy-6-sulfo-D-glucitol; 2-acetamido-1,5-anhydro-2-deoxy-6-O-phosphono-D-glucitol; 2-acetamido-1,5-anhydro-2-deoxy-6-O-sulfo-D-glucitol; 2-acetamido-1,5-anhydro-2-deoxy-D-glucitol; 2-acetamido-2-deoxy-6-O-sulfo-D-glucopyranose; 2-acetamido-2-deoxy-N-phosphono-6-O-phosphono-D-glucopyranosylamine; [(3aR,5R,6S,7R,7aR)-6,7-dihydroxy-2-methyl-5,6,7,7a-tetrahydro-3aH-pyrano[3,2-d][1,3]oxazol-5-yl]methyl phosphate
Names used: AGM1/PGM3; phosphoacetylglucosamine mutase 1

Jia, X.; Kang, J.; Yin, H. A simple and rapid method for measuring alpha-D-phosphohexomutases activity by using anion-exchange chromatography coupled with an electrochemical detector (2016), PeerJ, 4, e1517 .
Organisms: Arabidopsis thaliana
Natural substrates and products: N-acetyl-alpha-D-glucosamine 1-phosphate <=> N-acetyl-alpha-D-glucosamine 6-phosphate; N-acetyl-alpha-D-glucosamine 6-phosphate <=> N-acetyl-alpha-D-glucosamine 1-phosphate
Substrates and products: alpha-D-glucose 1-phosphate <=> alpha-D-glucose 6-phosphate; alpha-D-glucose 6-phosphate <=> alpha-D-glucose 1-phosphate; glucosamine 1-phosphate <=> glucosamine 6-phosphate; glucosamine 6-phosphate <=> glucosamine 1-phosphate
KM: 0.67918 mM for alpha-D-glucose 1-phosphate (at pH 7.0 and 30°C)
kcat: 40.43 s-1 for alpha-D-glucose 1-phosphate (at pH 7.0 and 30°C)
kcat/KM: 0.0595 mM-1 s-1 for alpha-D-glucose 1-phosphate (at pH 7.0 and 30°C)
Cloning: expressed in Escherichia coli
Purification: Ni-NTA column chromatography
Names used: AGM; N-acetylglucosamine-phosphate mutase